MNXR111876: R08325

Reaction: H(+) (MNXM1) + valproic acid (MNXM3115) + O2 (MNXM735438) + NADPH (MNXM738702) = NADP(+) (MNXM5) + 4-Hydroxyvalproic acid (MNXM6891) + H2O (WATER)
Mass and charge balanced.
EC numbers: 1.14.14.-; 1.14.14.1 (unspecific monooxygenase)

The same reaction in each source database:
- KEGG R08325: Valproic acid + NADPH + H+ + Oxygen <=> 4-Hydroxyvalproic acid + NADP+ + H2O
- ModelSEED rxn11852 (R08325): NADPH + O2 + H+ + Valproic acid = H2O + NADP + 4-OH-VPA
